An enzyme

Reaction:
* L-galactono-1,4-lactone + O2 = L-ascorbate + H2O2

Reactions in KEGG:
* L-Galactono-1,4-lactone + Oxygen <=> Ascorbate + Hydrogen peroxide (R00643)

Substrates:
* L-galactono-1,4-lactone; O2

Products:
* L-ascorbate; H2O2

Pathways:
* Ascorbate and aldarate metabolism (map00053)
* Metabolic pathways (map01100)

This enzyme is L-galactonolactone oxidase.
EC 1.3.3.12
Class: Oxidoreductases > Acting on the CH-CH group of donors > With oxygen as acceptor
Systematic name: L-galactono-1,4-lactone:oxygen 3-oxidoreductase
Also called: L-galactono-1,4-lactone oxidase

Comment:
* A flavoprotein. Acts on the 1,4-lactones of L-galactonic, D-altronic, L-fuconic, D-arabinic and D-threonic acids; not identical with EC 1.1.3.8 L-gulonolactone oxidase. (cf. EC 1.3.2.3 galactonolactone dehydrogenase).

History:
* EC 1.3.3.12 created 1984 as EC 1.1.3.24, transferred 2006 to EC 1.3.3.12

References:
* Bleeg HS and Christensen F. Biosynthesis of ascorbate in yeast. Purification of L-galactono-1,4-lactone oxidase with properties different from mammalian L-gulonolactone oxidase. Eur J Biochem 127:391-6 (1982) PMID:6754380
